Reduced_Th_Differentiation (GINsim logical model, repository sybila/biodivine-boolean-models) (part 2 of 4)

Model Generated by GINsim on February 22, 2010 8:25:36 AM CET, by removing the following nodes: IL12R, IL6R, GP130, IFNgR, IL2RG, IL12RB2, IFNGR1, NFkB, RUNX3, CD28, TCR, IL4RA, IL15R, IL21R, IL23R, smad3, IRF1, IL10RA, IL2RB, TGFbR, IL4R, IL15RA, IkB, IL10R, IL27R, IL27RA, IFNGR2, IL10RB, IL12RB1, IL6RA, IFNbR.

 IL23, STAT3}; level 1 if active inputs are exactly {IL27_e, IL10, IL10_e, IL23, IL21}; level 1 if active inputs are exactly {IL27_e, IL10, IL10_e, IL23, IL21, STAT3}; level 1 if active inputs are exactly {IL27_e, IL10, IL10_e, RORGT}; level 1 if active inputs are exactly {IL27_e, IL10, IL10_e, RORGT, STAT3}; level 1 if active inputs are exactly {IL27_e, IL10, IL10_e, RORGT, IL21}; level 1 if active inputs are exactly {IL27_e, IL10, IL10_e, RORGT, IL21, STAT3}; level 1 if active inputs are exactly {IL27_e, IL10, IL10_e, RORGT, IL23}; level 1 if active inputs are exactly {IL27_e, IL10, IL10_e, RORGT, IL23, STAT3}; level 1 if active inputs are exactly {IL27_e, IL10, IL10_e, RORGT, IL23, IL21}; level 1 if active inputs are exactly {IL27_e, IL10, IL10_e, RORGT, IL23, IL21, STAT3}; level 1 if active inputs are exactly {IL21_e, IL10_e}; level 1 if active inputs are exactly {IL21_e, IL10_e, STAT3}; level 1 if active inputs are exactly {IL21_e, IL10_e, IL21}; level 1 if active inputs are exactly {IL21_e, IL10_e, IL21, STAT3}; level 1 if active inputs are exactly {IL21_e, IL10_e, IL23}; level 1 if active inputs are exactly {IL21_e, IL10_e, IL23, STAT3}; level 1 if active inputs are exactly {IL21_e, IL10_e, IL23, IL21}; level 1 if active inputs are exactly {IL21_e, IL10_e, IL23, IL21, STAT3}; level 1 if active inputs are exactly {IL21_e, IL10_e, RORGT}; level 1 if active inputs are exactly {IL21_e, IL10_e, RORGT, STAT3}; level 1 if active inputs are exactly {IL21_e, IL10_e, RORGT, IL21}; level 1 if active inputs are exactly {IL21_e, IL10_e, RORGT, IL21, STAT3}; level 1 if active inputs are exactly {IL21_e, IL10_e, RORGT, IL23}; level 1 if active inputs are exactly {IL21_e, IL10_e, RORGT, IL23, STAT3}; level 1 if active inputs are exactly {IL21_e, IL10_e, RORGT, IL23, IL21}; level 1 if active inputs are exactly {IL21_e, IL10_e, RORGT, IL23, IL21, STAT3}; level 1 if active inputs are exactly {IL21_e, IL10, IL10_e}; level 1 if active inputs are exactly {IL21_e, IL10, IL10_e, STAT3}; level 1 if active inputs are exactly {IL21_e, IL10, IL10_e, IL21}; level 1 if active inputs are exactly {IL21_e, IL10, IL10_e, IL21, STAT3}; level 1 if active inputs are exactly {IL21_e, IL10, IL10_e, IL23}; level 1 if active inputs are exactly {IL21_e, IL10, IL10_e, IL23, STAT3}; level 1 if active inputs are exactly {IL21_e, IL10, IL10_e, IL23, IL21}; level 1 if active inputs are exactly {IL21_e, IL10, IL10_e, IL23, IL21, STAT3}; level 1 if active inputs are exactly {IL21_e, IL10, IL10_e, RORGT}; level 1 if active inputs are exactly {IL21_e, IL10, IL10_e, RORGT, STAT3}; level 1 if active inputs are exactly {IL21_e, IL10, IL10_e, RORGT, IL21}; level 1 if active inputs are exactly {IL21_e, IL10, IL10_e, RORGT, IL21, STAT3}; level 1 if active inputs are exactly {IL21_e, IL10, IL10_e, RORGT, IL23}; level 1 if active inputs are exactly {IL21_e, IL10, IL10_e, RORGT, IL23, STAT3}; level 1 if active inputs are exactly {IL21_e, IL10, IL10_e, RORGT, IL23, IL21}; level 1 if active inputs are exactly {IL21_e, IL10, IL10_e, RORGT, IL23, IL21, STAT3}; level 1 if active inputs are exactly {IL21_e, IL27_e, IL10_e}; level 1 if active inputs are exactly {IL21_e, IL27_e, IL10_e, STAT3}; level 1 if active inputs are exactly {IL21_e, IL27_e, IL10_e, IL21}; level 1 if active inputs are exactly {IL21_e, IL27_e, IL10_e, IL21, STAT3}; level 1 if active inputs are exactly {IL21_e, IL27_e, IL10_e, IL23}; level 1 if active inputs are exactly {IL21_e, IL27_e, IL10_e, IL23, STAT3}; level 1 if active inputs are exactly {IL21_e, IL27_e, IL10_e, IL23, IL21}; level 1 if active inputs are exactly {IL21_e, IL27_e, IL10_e, IL23, IL21, STAT3}; level 1 if active inputs are exactly {IL21_e, IL27_e, IL10_e, RORGT}; level 1 if active inputs are exactly {IL21_e, IL27_e, IL10_e, RORGT, STAT3}; level 1 if active inputs are exactly {IL21_e, IL27_e, IL10_e, RORGT, IL21}; level 1 if active inputs are exactly {IL21_e, IL27_e, IL10_e, RORGT, IL21, STAT3}; level 1 if active inputs are exactly {IL21_e, IL27_e, IL10_e, RORGT, IL23}; level 1 if active inputs are exactly {IL21_e, IL27_e, IL10_e, RORGT, IL23, STAT3}; level 1 if active inputs are exactly {IL21_e, IL27_e, IL10_e, RORGT, IL23, IL21}; level 1 if active inputs are exactly {IL21_e, IL27_e, IL10_e, RORGT, IL23, IL21, STAT3}; level 1 if active inputs are exactly {IL21_e, IL27_e, IL10, IL10_e}; level 1 if active inputs are exactly {IL21_e, IL27_e, IL10, IL10_e, STAT3}; level 1 if active inputs are exactly {IL21_e, IL27_e, IL10, IL10_e, IL21}; level 1 if active inputs are exactly {IL21_e, IL27_e, IL10, IL10_e, IL21, STAT3}; level 1 if active inputs are exactly {IL21_e, IL27_e, IL10, IL10_e, IL23}; level 1 if active inputs are exactly {IL21_e, IL27_e, IL10, IL10_e, IL23, STAT3}; level 1 if active inputs are exactly {IL21_e, IL27_e, IL10, IL10_e, IL23, IL21}; level 1 if active inputs are exactly {IL21_e, IL27_e, IL10, IL10_e, IL23, IL21, STAT3}; level 1 if active inputs are exactly {IL21_e, IL27_e, IL10, IL10_e, RORGT}; level 1 if active inputs are exactly {IL21_e, IL27_e, IL10, IL10_e, RORGT, STAT3}; level 1 if active inputs are exactly {IL21_e, IL27_e, IL10, IL10_e, RORGT, IL21}; level 1 if active inputs are exactly {IL21_e, IL27_e, IL10, IL10_e, RORGT, IL21, STAT3}; level 1 if active inputs are exactly {IL21_e, IL27_e, IL10, IL10_e, RORGT, IL23}; level 1 if active inputs are exactly {IL21_e, IL27_e, IL10, IL10_e, RORGT, IL23, STAT3}; level 1 if active inputs are exactly {IL21_e, IL27_e, IL10, IL10_e, RORGT, IL23, IL21}; level 1 if active inputs are exactly {IL21_e, IL27_e, IL10, IL10_e, RORGT, IL23, IL21, STAT3}; level 1 if active inputs are exactly {IL23_e, IL10_e}; level 1 if active inputs are exactly {IL23_e, IL10_e, STAT3}; level 1 if active inputs are exactly {IL23_e, IL10_e, IL21}; level 1 if active inputs are exactly {IL23_e, IL10_e, IL21, STAT3}; level 1 if active inputs are exactly {IL23_e, IL10_e, IL23}; level 1 if active inputs are exactly {IL23_e, IL10_e, IL23, STAT3}; level 1 if active inputs are exactly {IL23_e, IL10_e, IL23, IL21}; level 1 if active inputs are exactly {IL23_e, IL10_e, IL23, IL21, STAT3}; level 1 if active inputs are exactly {IL23_e, IL10_e, RORGT}; level 1 if active inputs are exactly {IL23_e, IL10_e, RORGT, STAT3}; level 1 if active inputs are exactly {IL23_e, IL10_e, RORGT, IL21}; level 1 if active inputs are exactly {IL23_e, IL10_e, RORGT, IL21, STAT3}; level 1 if active inputs are exactly {IL23_e, IL10_e, RORGT, IL23}; level 1 if active inputs are exactly {IL23_e, IL10_e, RORGT, IL23, STAT3}; level 1 if active inputs are exactly {IL23_e, IL10_e, RORGT, IL23, IL21}; level 1 if active inputs are exactly {IL23_e, IL10_e, RORGT, IL23, IL21, STAT3}; level 1 if active inputs are exactly {IL23_e, IL10, IL10_e}; level 1 if active inputs are exactly {IL23_e, IL10, IL10_e, STAT3}; level 1 if active inputs are exactly {IL23_e, IL10, IL10_e, IL21}; level 1 if active inputs are exactly {IL23_e, IL10, IL10_e, IL21, STAT3}; level 1 if active inputs are exactly {IL23_e, IL10, IL10_e, IL23}; level 1 if active inputs are exactly {IL23_e, IL10, IL10_e, IL23, STAT3}; level 1 if active inputs are exactly {IL23_e, IL10, IL10_e, IL23, IL21}; level 1 if active inputs are exactly {IL23_e, IL10, IL10_e, IL23, IL21, STAT3}; level 1 if active inputs are exactly {IL23_e, IL10, IL10_e, RORGT}; level 1 if active inputs are exactly {IL23_e, IL10, IL10_e, RORGT, STAT3}; level 1 if active inputs are exactly {IL23_e, IL10, IL10_e, RORGT, IL21}; level 1 if active inputs are exactly {IL23_e, IL10, IL10_e, RORGT, IL21, STAT3}; level 1 if active inputs are exactly {IL23_e, IL10, IL10_e, RORGT, IL23}; level 1 if active inputs are exactly {IL23_e, IL10, IL10_e, RORGT, IL23, STAT3}; level 1 if active inputs are exactly {IL23_e, IL10, IL10_e, RORGT, IL23, IL21}; level 1 if active inputs are exactly {IL23_e, IL10, IL10_e, RORGT, IL23, IL21, STAT3}; level 1 if active inputs are exactly {IL23_e, IL27_e, IL10_e}; level 1 if active inputs are exactly {IL23_e, IL27_e, IL10_e, STAT3}; level 1 if active inputs are exactly {IL23_e, IL27_e, IL10_e, IL21}; level 1 if active inputs are exactly {IL23_e, IL27_e, IL10_e, IL21, STAT3}; level 1 if active inputs are exactly {IL23_e, IL27_e, IL10_e, IL23}; level 1 if active inputs are exactly {IL23_e, IL27_e, IL10_e, IL23, STAT3}; level 1 if active inputs are exactly {IL23_e, IL27_e, IL10_e, IL23, IL21}; level 1 if active inputs are exactly {IL23_e, IL27_e, IL10_e, IL23, IL21, STAT3}; level 1 if active inputs are exactly {IL23_e, IL27_e, IL10_e, RORGT}; level 1 if active inputs are exactly {IL23_e, IL27_e, IL10_e, RORGT, STAT3}; level 1 if active inputs are exactly {IL23_e, IL27_e, IL10_e, RORGT, IL21}; level 1 if active inputs are exactly {IL23_e, IL27_e, IL10_e, RORGT, IL21, STAT3}; level 1 if active inputs are exactly {IL23_e, IL27_e, IL10_e, RORGT, IL23}; level 1 if active inputs are exactly {IL23_e, IL27_e, IL10_e, RORGT, IL23, STAT3}; level 1 if active inputs are exactly {IL23_e, IL27_e, IL10_e, RORGT, IL23, IL21}; level 1 if active inputs are exactly {IL23_e, IL27_e, IL10_e, RORGT, IL23, IL21, STAT3}; level 1 if active inputs are exactly {IL23_e, IL27_e, IL10, IL10_e}; level 1 if active inputs are exactly {IL23_e, IL27_e, IL10, IL10_e, STAT3}; level 1 if active inputs are exactly {IL23_e, IL27_e, IL10, IL10_e, IL21}; level 1 if active inputs are exactly {IL23_e, IL27_e, IL10, IL10_e, IL21, STAT3}; level 1 if active inputs are exactly {IL23_e, IL27_e, IL10, IL10_e, IL23}; level 1 if active inputs are exactly {IL23_e, IL27_e, IL10, IL10_e, IL23, STAT3}; level 1 if active inputs are exactly {IL23_e, IL27_e, IL10, IL10_e, IL23, IL21}; level 1 if active inputs are exactly {IL23_e, IL27_e, IL10, IL10_e, IL23, IL21, STAT3}; level 1 if active inputs are exactly {IL23_e, IL27_e, IL10, IL10_e, RORGT}; level 1 if active inputs are exactly {IL23_e, IL27_e, IL10, IL10_e, RORGT, STAT3}; level 1 if active inputs are exactly {IL23_e, IL27_e, IL10, IL10_e, RORGT, IL21}; level 1 if active inputs are exactly {IL23_e, IL27_e, IL10, IL10_e, RORGT, IL21, STAT3}; level 1 if active inputs are exactly {IL23_e, IL27_e, IL10, IL10_e, RORGT, IL23}; level 1 if active inputs are exactly {IL23_e, IL27_e, IL10, IL10_e, RORGT, IL23, STAT3}; level 1 if active inputs are exactly {IL23_e, IL27_e, IL10, IL10_e, RORGT, IL23, IL21}; level 1 if active inputs are exactly {IL23_e, IL27_e, IL10, IL10_e, RORGT, IL23, IL21, STAT3}; level 1 if active inputs are exactly {IL23_e, IL21_e, IL10_e}; level 1 if active inputs are exactly {IL23_e, IL21_e, IL10_e, STAT3}; level 1 if active inputs are exactly {IL23_e, IL21_e, IL10_e, IL21}; level 1 if active inputs are exactly {IL23_e, IL21_e, IL10_e, IL21, STAT3}; level 1 if active inputs are exactly {IL23_e, IL21_e, IL10_e, IL23}; level 1 if active inputs are exactly {IL23_e, IL21_e, IL10_e, IL23, STAT3}; level 1 if active inputs are exactly {IL23_e, IL21_e, IL10_e, IL23, IL21}; level 1 if active inputs are exactly {IL23_e, IL21_e, IL10_e, IL23, IL21, STAT3}; level 1 if active inputs are exactly {IL23_e, IL21_e, IL10_e, RORGT}; level 1 if active inputs are exactly {IL23_e, IL21_e, IL10_e, RORGT, STAT3}; level 1 if active inputs are exactly {IL23_e, IL21_e, IL10_e, RORGT, IL21}; level 1 if active inputs are exactly {IL23_e, IL21_e, IL10_e, RORGT, IL21, STAT3}; level 1 if active inputs are exactly {IL23_e, IL21_e, IL10_e, RORGT, IL23}; level 1 if active inputs are exactly {IL23_e, IL21_e, IL10_e, RORGT, IL23, STAT3}; level 1 if active inputs are exactly {IL23_e, IL21_e, IL10_e, RORGT, IL23, IL21}; level 1 if active inputs are exactly {IL23_e, IL21_e, IL10_e, RORGT, IL23, IL21, STAT3}; level 1 if active inputs are exactly {IL23_e, IL21_e, IL10, IL10_e}; level 1 if active inputs are exactly {IL23_e, IL21_e, IL10, IL10_e, STAT3}; level 1 if active inputs are exactly {IL23_e, IL21_e, IL10, IL10_e, IL21}; level 1 if active inputs are exactly {IL23_e, IL21_e, IL10, IL10_e, IL21, STAT3}; level 1 if active inputs are exactly {IL23_e, IL21_e, IL10, IL10_e, IL23}; level 1 if active inputs are exactly {IL23_e, IL21_e, IL10, IL10_e, IL23, STAT3}; level 1 if active inputs are exactly {IL23_e, IL21_e, IL10, IL10_e, IL23, IL21}; level 1 if active inputs are exactly {IL23_e, IL21_e, IL10, IL10_e, IL23, IL21, STAT3}; level 1 if active inputs are exactly {IL23_e, IL21_e, IL10, IL10_e, RORGT}; level 1 if active inputs are exactly {IL23_e, IL21_e, IL10, IL10_e, RORGT, STAT3}; level 1 if active inputs are exactly {IL23_e, IL21_e, IL10, IL10_e, RORGT, IL21}; level 1 if active inputs are exactly {IL23_e, IL21_e, IL10, IL10_e, RORGT, IL21, STAT3}; level 1 if active inputs are exactly {IL23_e, IL21_e, IL10, IL10_e, RORGT, IL23}; level 1 if active inputs are exactly {IL23_e, IL21_e, IL10, IL10_e, RORGT, IL23, STAT3}; level 1 if active inputs are exactly {IL23_e, IL21_e, IL10, IL10_e, RORGT, IL23, IL21}; level 1 if active inputs are exactly {IL23_e, IL21_e, IL10, IL10_e, RORGT, IL23, IL21, STAT3}; level 1 if active inputs are exactly {IL23_e, IL21_e, IL27_e, IL10_e}; level 1 if active inputs are exactly {IL23_e, IL21_e, IL27_e, IL10_e, STAT3}; level 1 if active inputs are exactly {IL23_e, IL21_e, IL27_e, IL10_e, IL21}; level 1 if active inputs are exactly {IL23_e, IL21_e, IL27_e, IL10_e, IL21, STAT3}; level 1 if active inputs are exactly {IL23_e, IL21_e, IL27_e, IL10_e, IL23}; level 1 if active inputs are exactly {IL23_e, IL21_e, IL27_e, IL10_e, IL23, STAT3}; level 1 if active inputs are exactly {IL23_e, IL21_e, IL27_e, IL10_e, IL23, IL21}; level 1 if active inputs are exactly {IL23_e, IL21_e, IL27_e, IL10_e, IL23, IL21, STAT3}; level 1 if active inputs are exactly {IL23_e, IL21_e, IL27_e, IL10_e, RORGT}; level 1 if active inputs are exactly {IL23_e, IL21_e, IL27_e, IL10_e, RORGT, STAT3}; level 1 if active inputs are exactly {IL23_e, IL21_e, IL27_e, IL10_e, RORGT, IL21}; level 1 if active inputs are exactly {IL23_e, IL21_e, IL27_e, IL10_e, RORGT, IL21, STAT3}; level 1 if active inputs are exactly {IL23_e, IL21_e, IL27_e, IL10_e, RORGT, IL23}; level 1 if active inputs are exactly {IL23_e, IL21_e, IL27_e, IL10_e, RORGT, IL23, STAT3}; level 1 if active inputs are exactly {IL23_e, IL21_e, IL27_e, IL10_e, RORGT, IL23, IL21}; level 1 if active inputs are exactly {IL23_e, IL21_e, IL27_e, IL10_e, RORGT, IL23, IL21, STAT3}; level 1 if active inputs are exactly {IL23_e, IL21_e, IL27_e, IL10, IL10_e}; level 1 if active inputs are exactly {IL23_e, IL21_e, IL27_e, IL10, IL10_e, STAT3}; level 1 if active inputs are exactly {IL23_e, IL21_e, IL27_e, IL10, IL10_e, IL21}; level 1 if active inputs are exactly {IL23_e, IL21_e, IL27_e, IL10, IL10_e, IL21, STAT3}; level 1 if active inputs are exactly {IL23_e, IL21_e, IL27_e, IL10, IL10_e, IL23}; level 1 if active inputs are exactly {IL23_e, IL21_e, IL27_e, IL10, IL10_e, IL23, STAT3}; level 1 if active inputs are exactly {IL23_e, IL21_e, IL27_e, IL10, IL10_e, IL23, IL21}; level 1 if active inputs are exactly {IL23_e, IL21_e, IL27_e, IL10, IL10_e, IL23, IL21, STAT3}; level 1 if active inputs are exactly {IL23_e, IL21_e, IL27_e, IL10, IL10_e, RORGT}; level 1 if active inputs are exactly {IL23_e, IL21_e, IL27_e, IL10, IL10_e, RORGT, STAT3}; level 1 if active inputs are exactly {IL23_e, IL21_e, IL27_e, IL10, IL10_e, RORGT, IL21}; level 1 if active inputs are exactly {IL23_e, IL21_e, IL27_e, IL10, IL10_e, RORGT, IL21, STAT3}; level 1 if active inputs are exactly {IL23_e, IL21_e, IL27_e, IL10, IL10_e, RORGT, IL23}; level 1 if active inputs are exactly {IL23_e, IL21_e, IL27_e, IL10, IL10_e, RORGT, IL23, STAT3}; level 1 if active inputs are exactly {IL23_e, IL21_e, IL27_e, IL10, IL10_e, RORGT, IL23, IL21}; level 1 if active inputs are exactly {IL23_e, IL21_e, IL27_e, IL10, IL10_e, RORGT, IL23, IL21, STAT3}; level 1 if active inputs are exactly {IL6_e}; level 1 if active inputs are exactly {IL6_e, STAT3}; level 1 if active inputs are exactly {IL6_e, IL21}; level 1 if active inputs are exactly {IL6_e, IL21, STAT3}; level 1 if active inputs are exactly {IL6_e, IL23}; level 1 if active inputs are exactly {IL6_e, IL23, STAT3}; level 1 if active inputs are exactly {IL6_e, IL23, IL21}; level 1 if active inputs are exactly {IL6_e, IL23, IL21, STAT3}; level 1 if active inputs are exactly {RORGT, IL6_e}; level 1 if active inputs are exactly {RORGT, IL6_e, STAT3}; level 1 if active inputs are exactly {RORGT, IL6_e, IL21}; level 1 if active inputs are exactly {RORGT, IL6_e, IL21, STAT3}; level 1 if active inputs are exactly {RORGT, IL6_e, IL23}; level 1 if active inputs are exactly {RORGT, IL6_e, IL23, STAT3}; level 1 if active inputs are exactly {RORGT, IL6_e, IL23, IL21}; level 1 if active inputs are exactly {RORGT, IL6_e, IL23, IL21, STAT3}; level 1 if active inputs are exactly {IL10_e, IL6_e}; level 1 if active inputs are exactly {IL10_e, IL6_e, STAT3}; level 1 if active inputs are exactly {IL10_e, IL6_e, IL21}; level 1 if active inputs are exactly {IL10_e, IL6_e, IL21, STAT3}; level 1 if active inputs are exactly {IL10_e, IL6_e, IL23}; level 1 if active inputs are exactly {IL10_e, IL6_e, IL23, STAT3}; level 1 if active inputs are exactly {IL10_e, IL6_e, IL23, IL21}; level 1 if active inputs are exactly {IL10_e, IL6_e, IL23, IL21, STAT3}; level 1 if active inputs are exactly {IL10_e, RORGT, IL6_e}; level 1 if active inputs are exactly {IL10_e, RORGT, IL6_e, STAT3}; level 1 if active inputs are exactly {IL10_e, RORGT, IL6_e, IL21}; level 1 if active inputs are exactly {IL10_e, RORGT, IL6_e, IL21, STAT3}; level 1 if active inputs are exactly {IL10_e, RORGT, IL6_e, IL23}; level 1 if active inputs are exactly {IL10_e, RORGT, IL6_e, IL23, STAT3}; level 1 if active inputs are exactly {IL10_e, RORGT, IL6_e, IL23, IL21}; level 1 if active inputs are exactly {IL10_e, RORGT, IL6_e, IL23, IL21, STAT3}; level 1 if active inputs are exactly {IL10, IL6_e}; level 1 if active inputs are exactly {IL10, IL6_e, STAT3}; level 1 if active inputs are exactly {IL10, IL6_e, IL21}; level 1 if active inputs are exactly {IL10, IL6_e, IL21, STAT3}; level 1 if active inputs are exactly {IL10, IL6_e, IL23}; level 1 if active inputs are exactly {IL10, IL6_e, IL23, STAT3}; level 1 if active inputs are exactly {IL10, IL6_e, IL23, IL21}; level 1 if active inputs are exactly {IL10, IL6_e, IL23, IL21, STAT3}; level 1 if active inputs are exactly {IL10, RORGT, IL6_e}; level 1 if active inputs are exactly {IL10, RORGT, IL6_e, STAT3}; level 1 if active inputs are exactly {IL10, RORGT, IL6_e, IL21}; level 1 if active inputs are exactly {IL10, RORGT, IL6_e, IL21, STAT3}; level 1 if active inputs are exactly {IL10, RORGT, IL6_e, IL23}; level 1 if active inputs are exactly {IL10, RORGT, IL6_e, IL23, STAT3}; level 1 if active inputs are exactly {IL10, RORGT, IL6_e, IL23, IL21}; level 1 if active inputs are exactly {IL10, RORGT, IL6_e, IL23, IL21, STAT3}; level 1 if active inputs are exactly {IL10, IL10_e, IL6_e}; level 1 if active inputs are exactly {IL10, IL10_e, IL6_e, STAT3}; level 1 if active inputs are exactly {IL10, IL10_e, IL6_e, IL21}; level 1 if active inputs are exactly {IL10, IL10_e, IL6_e, IL21, STAT3}; level 1 if active inputs are exactly {IL10, IL10_e, IL6_e, IL23}; level 1 if active inputs are exactly {IL10, IL10_e, IL6_e, IL23, STAT3}; level 1 if active inputs are exactly {IL10, IL10_e, IL6_e, IL23, IL21}; level 1 if active inputs are exactly {IL10, IL10_e, IL6_e, IL23, IL21, STAT3}; level 1 if active inputs are exactly {IL10, IL10_e, RORGT, IL6_e}; level 1 if active inputs are exactly {IL10, IL10_e, RORGT, IL6_e, STAT3}; level 1 if active inputs are exactly {IL10, IL10_e, RORGT, IL6_e, IL21}; level 1 if active inputs are exactly {IL10, IL10_e, RORGT, IL6_e, IL21, STAT3}; level 1 if active inputs are exactly {IL10, IL10_e, RORGT, IL6_e, IL23}; level 1 if active inputs are exactly {IL10, IL10_e, RORGT, IL6_e, IL23, STAT3}; level 1 if active inputs are exactly {IL10, IL10_e, RORGT, IL6_e, IL23, IL21}; level 1 if active inputs are exactly {IL10, IL10_e, RORGT, IL6_e, IL23, IL21, STAT3}; level 1 if active inputs are exactly {IL27_e, IL6_e}; level 1 if active inpu